Complex: Hdac4-Hdac5-Kcnip3 complex
Organism: Rattus norvegicus
Source: CORUM 5.0

Subunits:
1. Hdac4
2. Hdac5
3. Kcnip3